ysmB to racE operon
Bacillus subtilis 168, SubtiWiki

Genes in order:
1. ysmB (BSU_28400): unknown
2. racE (BSU_28390): glutamate racemase
